Calcidiol (cpd01099) in ModelSEED biochemistry

formula C27H44O2, charge 0, mass 400.0; SMILES C=C1CC[C@H](O)C/C1=C/C=C1\CCC[C@]2(C)[C@@H]([C@H](C)CCCC(C)(C)O)CC[C@@H]12; InChIKey JWUBBDSIWDLEOM-DTOXIADCSA-N

Synonyms: (3S,5Z,7E)-9,10-seco-5,7,10(19)-cholestatriene-3,25-diol; (3S,5Z,7E)-9,10-secocholesta-5,7,10(19)-triene-3,25-diol; (3S,5Z,7E)-9,10-secocholesta-5,7,10-triene-3,25-diol; (3beta,5Z,7E)-9,10-secocholesta-5,7,10(19)-triene-3,25-diol; (5Z,7E)-(3S)-9,10-secocholesta-5,7,10(19)-triene-3,25-diol; 25(OH)D3; 25-Hydroxyvitamin D3; 25-hydroxycholecalciferol

KEGG C01561; MetaCyc CALCIDIOL; ChEBI 17933; BiGG 25hvitd3

Formed in:
- NADPH + O2 + H+ + Vitamin D3 => H2O + NADP + Calcidiol (rxn39409, EC 1.14.13.159)
- O2 + Vitamin D3 + Reduced flavin <=> H2O + H+ + Calcidiol + Flavin (rxn44356, EC 1.14.14.24)
- O2 + 2 H+ + Vitamin D3 + 2 Reduced-ferredoxins <=> H2O + Calcidiol + 2 Oxidized-ferredoxins (rxn48314)
- O2 + Vitamin D3 + reduced [NADPH--hemoprotein reductase] <=> H2O + H+ + Calcidiol + oxidized [NADPH--hemoprotein reductase] (rxn50111)
- O2 + 2 H+ + Vitamin D3 + 2 Reduced adrenodoxin <=> H2O + Calcidiol + 2 Oxidized adrenodoxin (rxn52315)
- O2 + 2 H+ + Vitamin D3 + 2 reduced [2Fe-2S]-[ferredoxin] <=> H2O + Calcidiol + 2 oxidized [2Fe-2S]-[ferredoxin] (rxn53004)
- H2O + Vitamin D3 + Sulfur-Acceptors <=> 2 H+ + Calcidiol + Donor-H2 (rxn55917)
- H2O + Vitamin D3 + Acceptor <=> Calcidiol + Donor-H2 (rxn57536)
Consumed in:
- NADPH + O2 + H+ + Calcidiol => H2O + NADP + Calcitriol (rxn02578, EC 1.14.13.13)
- H2O + Calcidiol + Oxidizedferredoxin <=> O2 + 2 H+ + Vitamin D3 + Reducedferredoxin (rxn06424, EC 1.14.13.-)
- NADPH + O2 + H+ + Calcidiol => H2O + NADP + Secalciferol (rxn16358, EC 1.14.13.126)
- O2 + 2 H+ + Calcidiol + 2 Reduced-ferredoxins <=> H2O + Calcitriol + 2 Oxidized-ferredoxins (rxn40937, EC 1.14.15.22)
- O2 + 2 H+ + Calcidiol + 2 Reduced-adrenal-ferredoxins <=> H2O + Secalciferol + 2 Oxidized-adrenal-ferredoxins (rxn46152)
- O2 + 2 H+ + Calcidiol + 2 Reduced-adrenal-ferredoxins <=> H2O + Calcitriol + 2 Oxidized-adrenal-ferredoxins (rxn46448)
- O2 + 2 H+ + Calcidiol + 2 Reduced adrenodoxin <=> H2O + Calcitriol + 2 Oxidized adrenodoxin (rxn49358)
- O2 + 2 H+ + Calcidiol + 2 Reduced adrenodoxin <=> H2O + 2 Oxidized adrenodoxin + secalciferol (rxn49655)
- O2 + 2 H+ + Calcidiol + 2 Reduced adrenodoxin <=> H2O + 2 Oxidized adrenodoxin + (23S)-23,25-dihydroxycalciol (rxn52322)
- O2 + 2 H+ + Calcidiol + 2 reduced [2Fe-2S]-[ferredoxin] <=> H2O + Calcitriol + 2 oxidized [2Fe-2S]-[ferredoxin] (rxn53005)
- UDPglucuronate + Calcidiol <=> UDP + H+ + calcidiol 25-O-(beta-D-glucuronide) (rxn53978)
- UDPglucuronate + Calcidiol <=> UDP + H+ + calcidiol 3-O-(beta-D-glucuronide) (rxn53979)